Relations of Homo sapiens LINC01842 in Comparative Toxicogenomics Database, through Pathway Commons

LINC01842 is affected by aflatoxin B1 [PMID 30157460]; benzo[e]pyrene [PMID 30157460]; methapyrilene [PMID 30157460].